Organism: Homo sapiens
Category: Metabolite Pathway / Metabolic

## Proteins
Cytochrome P450 1A2 (CYP1A2, P05177); Cytochrome P450 3A4 (CYP3A4, P08684)

## Compounds and other labels in the diagram
Irbesartan; Liver

## Description
Metabolites of Irbesartan are predicted with biotransformer.

## References
PMID 35536252, PMID 2575218, PMID 3755823, PMID 3462722, PMID 11181494, PMID 3460094, PMID 3267210

Pathway: Irbesartan Predicted Metabolism Pathway (SMP0174844, PW176526)